Tcrg (MGI:MGI:98623)
GO-CAM causal activity model. Organism: Mus musculus.

Annotated activities:
- Tcrg has protein binding [PMID 11390434]
Other statements:
- Tcrg (located in external side of plasma membrane (part of T cell)) [PMID 15294943]
- Tcrg (located in external side of plasma membrane (part of T cell; part of spleen)) [PMID 8788039]
- Tcrg (located in external side of plasma membrane (part of T cell; part of thymus)) [PMID 8788039]
- Tcrg (located in external side of plasma membrane) [PMID 19934022]